ochratoxin A
Gallus gallus, Comparative Toxicogenomics Database, MeSH C025589

Ochratoxin A results in decreased expression of mRNA:
- AKT1, PIK3CA (PMID 34717913)

Ochratoxin A affects the expression of mRNA:
- BCL2 (PMID 34717913)

Ochratoxin A results in increased expression of mRNA:
- CASP3 (PMID 34717913)

Ochratoxin A results in decreased expression of protein:
- CAT (PMID 34717913)

Interactions in context:
- Quercetin inhibits the reaction [ochratoxin A results in decreased expression of AKT1 mRNA] (PMID 34717913)
- Quercetin affects the reaction [ochratoxin A affects the expression of BCL2 mRNA] (PMID 34717913)
- Quercetin inhibits the reaction [ochratoxin A results in increased expression of CASP3 mRNA] (PMID 34717913)
- Quercetin inhibits the reaction [ochratoxin A results in decreased expression of CAT protein] (PMID 34717913)
- [ochratoxin A co-treated with T-2 Toxin] results in decreased expression of IFNG protein (PMID 20460662)
- [ochratoxin A co-treated with T-2 Toxin] results in decreased expression of IL2 protein (PMID 20460662)
- Quercetin inhibits the reaction [ochratoxin A results in decreased expression of PIK3CA mRNA] (PMID 34717913)
- ochratoxin A inhibits the reaction [Triiodothyronine results in increased expression of THRA mRNA] (PMID 30716354)

Effects on cell and tissue processes:
- ochratoxin A affects glutathione metabolic process, in Bursa of Fabricius (PMID 34717913)
- ochratoxin A affects glutathione metabolic process, in Spleen (PMID 34717913)
- ochratoxin A affects glutathione metabolic process, in Thymus Gland (PMID 34717913)
- [ochratoxin A affects glutathione metabolic process] which results in decreased abundance of Glutathione, in Bursa of Fabricius (PMID 34717913)
- [ochratoxin A affects glutathione metabolic process] which results in decreased abundance of Glutathione, in Spleen (PMID 34717913)
- [ochratoxin A affects glutathione metabolic process] which results in decreased abundance of Glutathione, in Thymus Gland (PMID 34717913)
- Quercetin inhibits the reaction [[ochratoxin A affects glutathione metabolic process] which results in decreased abundance of Glutathione], in Bursa of Fabricius (PMID 34717913)
- Quercetin inhibits the reaction [[ochratoxin A affects glutathione metabolic process] which results in decreased abundance of Glutathione], in Spleen (PMID 34717913)
- Quercetin inhibits the reaction [[ochratoxin A affects glutathione metabolic process] which results in decreased abundance of Glutathione], in Thymus Gland (PMID 34717913)
- ochratoxin A affects immune response, in Serum (PMID 34717913)
- Quercetin inhibits the reaction [ochratoxin A affects immune response], in Serum (PMID 34717913)
- ochratoxin A affects lipid catabolic process, in Bursa of Fabricius (PMID 34717913)
- ochratoxin A affects lipid catabolic process, in Spleen (PMID 34717913)
- ochratoxin A affects lipid catabolic process, in Thymus Gland (PMID 34717913)
- [ochratoxin A affects lipid catabolic process] which results in increased abundance of Thiobarbituric Acid Reactive Substances, in Bursa of Fabricius (PMID 34717913)
- [ochratoxin A affects lipid catabolic process] which results in increased abundance of Thiobarbituric Acid Reactive Substances, in Spleen (PMID 34717913)
- [ochratoxin A affects lipid catabolic process] which results in increased abundance of Thiobarbituric Acid Reactive Substances, in Thymus Gland (PMID 34717913)
- Quercetin inhibits the reaction [[ochratoxin A affects lipid catabolic process] which results in increased abundance of Thiobarbituric Acid Reactive Substances], in Bursa of Fabricius (PMID 34717913)
- Quercetin inhibits the reaction [[ochratoxin A affects lipid catabolic process] which results in increased abundance of Thiobarbituric Acid Reactive Substances], in Spleen (PMID 34717913)
- Quercetin inhibits the reaction [[ochratoxin A affects lipid catabolic process] which results in increased abundance of Thiobarbituric Acid Reactive Substances], in Thymus Gland (PMID 34717913)
- ochratoxin A affects lymphocyte homeostasis, in Toes (PMID 34717913)
- Quercetin inhibits the reaction [ochratoxin A affects lymphocyte homeostasis], in Toes (PMID 34717913)
- ochratoxin A affects necrotic cell death, in Bursa of Fabricius (PMID 34717913)
- ochratoxin A results in increased necrotic cell death, in Thymus Gland (PMID 34717913)
- Quercetin inhibits the reaction [ochratoxin A affects necrotic cell death], in Bursa of Fabricius (PMID 34717913)
- Quercetin inhibits the reaction [ochratoxin A results in increased necrotic cell death], in Thymus Gland (PMID 34717913)
